# Foxa1 (forkhead box A1)

Organism: Mus musculus
Source: TRRUST v2
Content: regulatory links found by sentence-based text mining and checked by hand

Activated targets (3):
- Afp (alpha fetoprotein): PMID 20348100
- Gcg (glucagon): PMID 11773447, 15828872
- Muc2 (mucin 2): PMID 19737569

Targets, direction not stated (7):
- Cbx5 (chromobox 5): PMID 21623366
- Pdx1 (pancreatic and duodenal homeobox 1): PMID 19141476
- Scgb1a1 (secretoglobin, family 1A, member 1): PMID 16214823
- Sftpa1 (surfactant associated protein A1): PMID 16214823
- Sftpb (surfactant associated protein B): PMID 16214823
- Sftpc (surfactant associated protein C): PMID 16214823
- Sftpd (surfactant associated protein D): PMID 16214823
